One subsystem of iCstr1054FB23 (BioModels MODEL2304270001), a genome-scale metabolic model of Corynebacterium striatum: 70 reactions and 52 genes.

- AMP + ATP <-> 2 ADP in the default. Adenylate kinase (EC 2.7.4.3), encoded by I6I11_11640. Rhea 12973, 12974; KEGG R00127; MetaNetX MNXR95450.
- ATP + CMP <-> ADP + CDP in the default. Cytidylate kinase (CMP) (EC 2.7.4.14, 2.7.4.25), encoded by I6I11_02720. Rhea 11600, 11601; KEGG R00512; MetaNetX MNXR97047.
- ATP + CDP <-> ADP + CTP in the default. Nucleoside-diphosphate kinase (ATP:CDP) (EC 2.7.4.6), encoded by I6I11_05815. Rhea 25237, 25238; KEGG R00570; MetaNetX MNXR101936.
- CTP + H2O -> CDP + H+ + Phosphate in the default. Nucleoside-triphosphatase (CTP) (EC 3.6.1.15, 3.6.1.5), encoded by I6I11_13050 or I6I11_06315. Rhea 29387, 29388; KEGG R00569; MetaNetX MNXR102045.
- CDP + Reduced thioredoxin -> DCDP + H2O + Oxidized thioredoxin in the default. Ribonucleoside-diphosphate reductase (CDP) (EC 1.17.4.1), encoded by I6I11_08370 or I6I11_09110 or I6I11_05910 or I6I11_06395 or (I6I11_05920 and I6I11_06390) or (I6I11_06380 and I6I11_06390). KEGG R02024; MetaNetX MNXR104064.
- ATP + DCMP <-> ADP + DCDP in the default. Cytidylate kinase (dCMP) (EC 2.7.4.13, 2.7.4.14, 2.7.4.25), encoded by I6I11_02720. Rhea 25094, 25095; KEGG R01665; MetaNetX MNXR97053.
- ATP + DCDP <-> ADP + DCTP in the default. Nucleoside-diphosphate kinase (ATP:dCDP) (EC 2.7.4.6), encoded by I6I11_05815. Rhea 27678, 27679; KEGG R02326; MetaNetX MNXR101939.
- DCTP + H2O + H+ -> DUTP + Ammonium in the default. DCTP deaminase (EC 3.5.4.13), encoded by I6I11_07475. Rhea 22680, 22681; KEGG R02325; MetaNetX MNXR97201.
- DUTP + H2O -> DUMP + H+ + Diphosphate in the default. DUTP diphosphatase (EC 3.6.1.-, 3.6.1.23, 3.6.1.9), encoded by I6I11_00560 or I6I11_03370. Rhea 10248, 10249; KEGG R02100; MetaNetX MNXR97822.
- DUMP + H2O -> Deoxyuridine + Phosphate in the default. 5'-nucleotidase (dUMP) (EC 3.1.3.5, 3.1.3.89), encoded by I6I11_09300. Rhea 29355, 29356; KEGG R02102; MetaNetX MNXR102028.
- DUMP + 5,10-Methylenetetrahydrofolate -> 7,8-Dihydrofolate + DTMP in the default. Thymidylate synthase (EC 2.1.1.45), encoded by I6I11_13495. Rhea 12104, 12105; KEGG R02101; MetaNetX MNXR104889.
- ATP + DTMP <-> ADP + DTDP in the default. DTMP kinase (EC 2.7.4.12, 2.7.4.13, 2.7.4.9), encoded by I6I11_13000. Rhea 13517, 13518; KEGG R02094; MetaNetX MNXR97804.
- ATP + DTDP <-> ADP + DTTP in the default. Nucleoside-diphosphate kinase (ATP:dTDP) (EC 2.7.4.6), encoded by I6I11_05815. Rhea 27682, 27683; KEGG R02093; MetaNetX MNXR101937.
- DTTP + H2O -> DTMP + H+ + Diphosphate in the default. Nucleoside triphosphate pyrophosphorylase (dttp) (EC 3.6.1.19, 3.6.1.9), encoded by I6I11_12355 or I6I11_00560. Rhea 28534, 28535; KEGG R11323; MetaNetX MNXR97809.
- DTMP + H2O -> Phosphate + Thymidine in the default. 5'-nucleotidase (dTMP) (EC 3.1.3.35, 3.1.3.5, 3.1.3.89), encoded by I6I11_09300. Rhea 11080, 11081; KEGG R01569; MetaNetX MNXR102035.
- DUMP + H+ + 5,10-Methylenetetrahydrofolate + NADPH -> DTMP + NADP+ + 5,6,7,8-Tetrahydrofolate in the default. Thymidylate synthase (FAD dependent) (EC 2.1.1.148), encoded by I6I11_03940. Rhea 29043, 29044; KEGG R06613; MetaNetX MNXR104890.
- ATP + DUDP <-> ADP + DUTP in the default. Nucleoside-diphosphate kinase (ATP:dUDP) (EC 2.7.4.6), encoded by I6I11_05815. Rhea 28582, 28583; KEGG R02331; MetaNetX MNXR101938.
- DCTP + H2O -> DCMP + H+ + Diphosphate in the default. Nucleoside triphosphate pyrophosphorylase (dctp) (EC 3.6.1.12, 3.6.1.65, 3.6.1.9), encoded by I6I11_00560 or I6I11_01165 or I6I11_01980. Rhea 22636, 22637; KEGG R01668; MetaNetX MNXR97203.
- CTP + H2O -> CMP + H+ + Diphosphate in the default. Nucleoside triphosphate pyrophosphorylase (ctp) (EC 3.6.1.65, 3.6.1.8, 3.6.1.9), encoded by I6I11_00560 or I6I11_01165 or I6I11_01980. Rhea 27762, 27763; KEGG R00515; MetaNetX MNXR102053.
- CTP + Reduced thioredoxin -> DCTP + H2O + Oxidized thioredoxin in the default. Ribonucleoside triphosphate reductase  CTP (EC 1.17.4.2), encoded by I6I11_11380 or I6I11_06395. KEGG R02022; MetaNetX MNXR104076.
- ATP + DAMP <-> ADP + DADP in the default. Deoxyadenylate kinase (EC 2.7.4.11, 2.7.4.13, 2.7.4.3), no gene assigned. Rhea 23100, 23101; KEGG R01547; MetaNetX MNXR96117.
- ATP + DADP <-> ADP + DATP in the default. Nucleoside-diphosphate kinase (ATP:dADP) (EC 2.7.4.6), encoded by I6I11_05815. Rhea 27674, 27675; KEGG R01137; MetaNetX MNXR101940.
- Deoxycytidine + H2O + H+ -> Deoxyuridine + Ammonium in the default. Deoxycytidine deaminase (EC 3.5.4.5), encoded by I6I11_01745. Rhea 13433, 13434; KEGG R02485; MetaNetX MNXR97207.
- ATP + DGMP <-> ADP + DGDP in the default. Deoxyguanylate kinase (dGMP:ATP) (EC 2.7.4.12, 2.7.4.13, 2.7.4.8), encoded by I6I11_02100. Rhea 12697, 12698; KEGG R02090; MetaNetX MNXR97320.
- ATP + DGDP <-> ADP + DGTP in the default. Nucleoside-diphosphate kinase (ATP:dGDP) (EC 2.7.4.6), encoded by I6I11_05815. Rhea 27690, 27691; KEGG R01857; MetaNetX MNXR96118.
- DGTP + H2O -> Deoxyguanosine + Inorganic triphosphate in the default. Nucleoside triphosphate tripolyhydrolase (EC 3.1.5.1), encoded by I6I11_05355. Rhea 15193, 15194; KEGG R01856; MetaNetX MNXR102057.
- H2O + Inosine -> Hypoxanthine + D-Ribose in the default. Inosine hydrolase (EC 3.2.2.1, 3.2.2.2, 3.2.2.8), encoded by I6I11_02305 or I6I11_03450. Rhea 16657, 16658; KEGG R01770; MetaNetX MNXR100844.
- H2O + Hypoxanthine + NAD+ -> H+ + NADH + Xanthine in the default. Hypoxanthine dehydrogenase (EC 1.17.1.4), no gene assigned. Rhea 24670, 24671; KEGG R01768; MetaNetX MNXR100747.
- 5-Phospho-alpha-D-ribose 1-diphosphate + Xanthine -> Diphosphate + Xanthosine 5'-phosphate in the default. Xanthine phosphoribosyltransferase (EC 2.4.2.22, 2.4.2.8), encoded by I6I11_07025 or I6I11_09600. Rhea 10800, 10801; KEGG R02142; MetaNetX MNXR105243.
- ATP + L-Glutamine + H2O + Xanthosine 5'-phosphate -> AMP + L-Glutamate + GMP + 2 H+ + Diphosphate in the default. GMP synthase (EC 6.3.5.2), encoded by I6I11_11875. Rhea 11680, 11681; KEGG R01231; MetaNetX MNXR100384.
- ATP + GMP <-> ADP + GDP in the default. Guanylate kinase (GMP:ATP) (EC 2.7.4.8), encoded by I6I11_02100. Rhea 20780, 20781; KEGG R00332; MetaNetX MNXR100144.
- GMP + H2O -> Guanosine + Phosphate in the default. 5'-nucleotidase (GMP) (EC 3.1.3.5), encoded by I6I11_05130. Rhea 27714, 27715; KEGG R01227; MetaNetX MNXR100381.
- Guanosine + H2O -> Guanine + D-Ribose in the default. Ribosylpyrimidine nucleosidase (EC 3.2.2.1, 3.2.2.8), encoded by I6I11_03450. Rhea 30771, 30772; KEGG R01677; MetaNetX MNXR100392.
- Guanine + 5-Phospho-alpha-D-ribose 1-diphosphate -> GMP + Diphosphate in the default. Guanine phosphoribosyltransferase (EC 2.4.2.22, 2.4.2.7, 2.4.2.8), encoded by I6I11_07025 or I6I11_09600. Rhea 25424, 25425; KEGG R01229; MetaNetX MNXR100409.
- Hypoxanthine + 5-Phospho-alpha-D-ribose 1-diphosphate -> IMP + Diphosphate in the default. Hypoxanthine phosphoribosyltransferase (Hypoxanthine) (EC 2.4.2.8), encoded by I6I11_07025 or I6I11_09600. Rhea 17973, 17974; KEGG R01132; MetaNetX MNXR100752.
- L-Aspartate + GTP + IMP -> N6-(1,2-Dicarboxyethyl)-AMP + GDP + 2 H+ + Phosphate in the default. Adenylosuccinate synthase (EC 6.3.4.4), encoded by I6I11_07250. Rhea 15753, 15754; KEGG R01135; MetaNetX MNXR95495.
- N6-(1,2-Dicarboxyethyl)-AMP <-> AMP + Fumarate in the default. Adenylsuccinate lyase (EC 4.3.2.2), encoded by I6I11_06750. Rhea 16853, 16854; KEGG R01083; MetaNetX MNXR95493.
- H2O + IMP + NAD+ -> H+ + NADH + Xanthosine 5'-phosphate in the default. IMP dehydrogenase (EC 1.1.1.205), encoded by I6I11_01855 or (I6I11_11855 and I6I11_11860). Rhea 11708, 11709; KEGG R01130; MetaNetX MNXR100830.
- ATP + GDP <-> ADP + GTP in the default. Nucleoside-diphosphate kinase (ATP:GDP) (EC 2.7.4.6), encoded by I6I11_05815. Rhea 27686, 27687; KEGG R00330; MetaNetX MNXR96119.
- ATP + UDP <-> ADP + UTP in the default. Nucleoside-diphosphate kinase (ATP:UDP) (EC 2.7.4.6), encoded by I6I11_05815. Rhea 25098, 25099; KEGG R00156; MetaNetX MNXR101935.
- ATP + Ammonium + UTP -> ADP + CTP + 2 H+ + Phosphate in the default. CTP synthase  NH3 (EC 6.3.4.2), encoded by I6I11_04980. Rhea 16597, 16598; KEGG R00571; MetaNetX MNXR96944.
- ATP + L-Glutamine + H2O + UTP -> ADP + CTP + L-Glutamate + 2 H+ + Phosphate in the default. CTP synthase (glutamine) (EC 6.3.4.2), encoded by I6I11_04980. Rhea 26426, 26427; KEGG R00573; MetaNetX MNXR96945.
- H2O + UTP -> H+ + Diphosphate + UMP in the default. Nucleoside triphosphate pyrophosphorylase (utp) (EC 3.6.1.8, 3.6.1.9), encoded by I6I11_12355 or I6I11_00560. Rhea 29395, 29396; KEGG R00662; MetaNetX MNXR102055.
- H2O + UMP -> Phosphate + Uridine in the default. 5'-nucleotidase (UMP) (EC 3.1.3.5), encoded by I6I11_09300 or I6I11_05130. Rhea 29359, 29360; KEGG R00963; MetaNetX MNXR102032.
- H2O + Uridine -> D-Ribose + Uracil in the default. Uridine hydrolase (EC 3.2.2.3), encoded by I6I11_03450. Rhea 15577, 15578; KEGG R01080; MetaNetX MNXR105161.
- 5-Phospho-alpha-D-ribose 1-diphosphate + Uracil -> Diphosphate + UMP in the default. Uracil phosphoribosyltransferase (EC 2.4.2.9), encoded by I6I11_12255 or I6I11_02065. Rhea 13017, 13018; KEGG R00966; MetaNetX MNXR105142.
- ATP + UMP <-> ADP + UDP in the default. UMP kinase (EC 2.7.4.14, 2.7.4.22, 2.7.4.4), encoded by I6I11_02720 and I6I11_04145. Rhea 24400, 24401; KEGG R00158; MetaNetX MNXR105118.
- Reduced thioredoxin + UTP -> DUTP + H2O + Oxidized thioredoxin in the default. Ribonucleoside triphosphate reductase  UTP (EC 1.17.4.2), encoded by I6I11_11380 or I6I11_06395. KEGG R02023; MetaNetX MNXR104079.
- CMP + H2O -> Cytidine + Phosphate in the default. 5'-nucleotidase (CMP) (EC 3.1.3.5, 3.1.3.91), encoded by I6I11_05130. Rhea 29367, 29368; KEGG R00511; MetaNetX MNXR102034.
- Cytidine + H2O + H+ -> Ammonium + Uridine in the default. Cytidine deaminase (EC 3.5.4.5), encoded by I6I11_01745. Rhea 16069, 16070; KEGG R01878; MetaNetX MNXR97039.
- Cytidine + H2O -> Cytosine + D-Ribose in the default. Cytidine hydrolase (EC 3.2.2.3, 3.2.2.8), encoded by I6I11_03450. Rhea 27958, 27959; KEGG R02137; MetaNetX MNXR97040.
- Cytosine + H2O + H+ -> Ammonium + Uracil in the default. Cytosine deaminase (EC 3.5.4.1), encoded by I6I11_09975. Rhea 20605, 20606; KEGG R00974; MetaNetX MNXR96927.
- AMP + H2O -> Adenosine + Phosphate in the default. 5'-nucleotidase (AMP) (EC 3.1.3.5), encoded by I6I11_05130. Rhea 29375, 29376; KEGG R00183; MetaNetX MNXR102037.
- Adenosine + H2O -> Adenine + D-Ribose in the default. Adenosine hydrolase (EC 3.2.2.1, 3.2.2.7, 3.2.2.8), encoded by I6I11_03450. Rhea 18669, 18670; KEGG R01245; MetaNetX MNXR95459.
- Adenine + 5-Phospho-alpha-D-ribose 1-diphosphate -> AMP + Diphosphate in the default. Adenine phosphoribosyltransferase (EC 2.4.2.7, 2.4.2.8), encoded by I6I11_03180. Rhea 16609, 16610; KEGG R00190; MetaNetX MNXR95482.
- ATP + H2O -> ADP + H+ + Phosphate in the default. Nucleoside-triphosphatase (ATP) (EC 3.6.1.15, 3.6.1.3, 3.6.1.5, 3.6.1.8, 3.6.3.1, 3.6.3.10, 3.6.3.11, 3.6.3.12, 3.6.3.14, 3.6.3.15, 3.6.3.16, 3.6.3.17, 3.6.3.18, 3.6.3.19, 3.6.3.2, 3.6.3.20, 3.6.3.21, 3.6.3.22, 3.6.3.23, 3.6.3.24, 3.6.3.25, 3.6.3.26, 3.6.3.27, 3.6.3.28, 3.6.3.29, 3.6.3.3, 3.6.3.30, 3.6.3.31, 3.6.3.32, 3.6.3.33, 3.6.3.34, 3.6.3.35, 3.6.3.36, 3.6.3.37, 3.6.3.38, 3.6.3.39, 3.6.3.4, 3.6.3.40, 3.6.3.41, 3.6.3.42, 3.6.3.43, 3.6.3.44, 3.6.3.46, 3.6.3.47, 3.6.3.48, 3.6.3.49, 3.6.3.5, 3.6.3.50, 3.6.3.51, 3.6.3.52, 3.6.3.53, 3.6.3.54, 3.6.3.6, 3.6.3.7, 3.6.3.8, 3.6.3.9, 3.6.4.1, 3.6.4.10, 3.6.4.11, 3.6.4.12, 3.6.4.13, 3.6.4.2, 3.6.4.3, 3.6.4.4, 3.6.4.5, 3.6.4.6, 3.6.4.7, 3.6.4.8, 3.6.4.9), encoded by I6I11_07370 or I6I11_13050. Rhea 13065, 13066; KEGG R00086; MetaNetX MNXR96131.
- H2O + ITP -> H+ + IDP + Phosphate in the default. Nucleoside-triphosphatase (ITP) (EC 3.6.1.-, 3.6.1.5), encoded by I6I11_13050. Rhea 28330, 28331; KEGG R00719; MetaNetX MNXR100892.
- GTP + H2O -> GDP + H+ + Phosphate in the default. Nucleoside-triphosphatase (GTP) (EC 3.6.1.15, 3.6.1.5, 3.6.5.1, 3.6.5.2, 3.6.5.3, 3.6.5.4, 3.6.5.5, 3.6.5.6), encoded by I6I11_11395 or I6I11_13050 or I6I11_00785 or I6I11_00830 or I6I11_00910 or I6I11_03790 or (I6I11_11400 and I6I11_00415). Rhea 19669, 19670; KEGG R00335; MetaNetX MNXR102043.
- DITP(4-) + H2O -> DIMP C10H12N4O7P + H+ + Diphosphate in the default. Nucleoside triphosphate pyrophosphorylase (ditp) (EC 3.6.1.-, 3.6.1.66), encoded by I6I11_06310. Rhea 28342, 28343; KEGG R03531; MetaNetX MNXR102050.
- H2O + XTP -> H+ + Diphosphate + Xanthosine 5'-phosphate in the default. Nucleoside triphosphate pyrophosphorylase (xtp) (EC 3.6.1.-, 3.6.1.66), encoded by I6I11_06310. Rhea 28610, 28611; KEGG R02720; MetaNetX MNXR102051.
- GTP + H2O -> GMP + H+ + Diphosphate in the default. Nucleoside triphosphate pyrophosphorylase (gtp) (EC 3.6.1.-, 3.6.1.8, 3.6.1.9), encoded by I6I11_00560. Rhea 29391, 29392; KEGG R00426; MetaNetX MNXR102052.
- ATP + H2O -> AMP + H+ + Diphosphate in the default. Nucleoside triphosphate pyrophosphorylase (atp) (EC 3.6.1.8, 3.6.1.9), encoded by I6I11_00560. Rhea 14245, 14246; KEGG R00087; MetaNetX MNXR102054.
- H2O + ITP -> H+ + IMP + Diphosphate in the default. Nucleoside triphosphate pyrophosphorylase (itp) (EC 3.6.1.-, 3.6.1.8, 3.6.1.9), encoded by I6I11_06310. Rhea 29399, 29400; KEGG R00720; MetaNetX MNXR102056.
- ADP + Reduced thioredoxin -> DADP + H2O + Oxidized thioredoxin in the default. Ribonucleoside-diphosphate reductase (ADP) (EC 1.17.4.1), encoded by I6I11_08370 or I6I11_09110 or I6I11_05910 or I6I11_05920 or I6I11_06395 or (I6I11_05920 and I6I11_06390) or (I6I11_06380 and I6I11_06390). KEGG R02017; MetaNetX MNXR104060.
- GDP + Reduced thioredoxin -> DGDP + H2O + Oxidized thioredoxin in the default. Ribonucleoside-diphosphate reductase (GDP) (EC 1.17.4.1), encoded by I6I11_08370 or I6I11_09110 or I6I11_05910 or I6I11_06395 or (I6I11_05920 and I6I11_06390) or (I6I11_06380 and I6I11_06390). KEGG R02019; MetaNetX MNXR104062.
- Reduced thioredoxin + UDP -> DUDP + H2O + Oxidized thioredoxin in the default. Ribonucleoside-diphosphate reductase (UDP) (EC 1.17.4.1), encoded by I6I11_08370 or I6I11_09110 or I6I11_05910 or I6I11_05920 or I6I11_06395 or (I6I11_05920 and I6I11_06390) or (I6I11_06380 and I6I11_06390). KEGG R02018; MetaNetX MNXR104066.
- ATP + Reduced thioredoxin -> DATP + H2O + Oxidized thioredoxin in the default. Ribonucleoside triphosphate reductase  ATP (EC 1.17.4.2), encoded by I6I11_11380 or I6I11_06395. KEGG R02014; MetaNetX MNXR104070.
- GTP + Reduced thioredoxin -> DGTP + H2O + Oxidized thioredoxin in the default. Ribonucleoside triphosphate reductase  GTP (EC 1.17.4.2), encoded by I6I11_11380 or I6I11_06395. KEGG R02020; MetaNetX MNXR104073.
- H2O + Xanthosine -> D-Ribose + Xanthine in the default. Xanthosine hydrolase (EC 3.2.2.1), encoded by I6I11_03450. Rhea 27994, 27995; KEGG R02143; MetaNetX MNXR105245.
- ATP + H2O -> ADP + H+ + Phosphate in the default. ATP maintenance requirement (EC 3.6.1.15, 3.6.1.3, 3.6.1.5, 3.6.1.8, 3.6.3.1, 3.6.3.10, 3.6.3.11, 3.6.3.12, 3.6.3.14, 3.6.3.15, 3.6.3.16, 3.6.3.17, 3.6.3.18, 3.6.3.19, 3.6.3.2, 3.6.3.20, 3.6.3.21, 3.6.3.22, 3.6.3.23, 3.6.3.24, 3.6.3.25, 3.6.3.26, 3.6.3.27, 3.6.3.28, 3.6.3.29, 3.6.3.3, 3.6.3.30, 3.6.3.31, 3.6.3.32, 3.6.3.33, 3.6.3.34, 3.6.3.35, 3.6.3.36, 3.6.3.37, 3.6.3.38, 3.6.3.39, 3.6.3.4, 3.6.3.40, 3.6.3.41, 3.6.3.42, 3.6.3.43, 3.6.3.44, 3.6.3.46, 3.6.3.47, 3.6.3.48, 3.6.3.49, 3.6.3.5, 3.6.3.50, 3.6.3.51, 3.6.3.52, 3.6.3.53, 3.6.3.54, 3.6.3.6, 3.6.3.7, 3.6.3.8, 3.6.3.9, 3.6.4.1, 3.6.4.10, 3.6.4.11, 3.6.4.12, 3.6.4.13, 3.6.4.2, 3.6.4.3, 3.6.4.4, 3.6.4.5, 3.6.4.6, 3.6.4.7, 3.6.4.8, 3.6.4.9), no gene assigned. Rhea 13065, 13066; KEGG R00086; MetaNetX MNXR96131.

Genes: I6I11_11640, I6I11_03450, I6I11_03180, I6I11_06750, I6I11_07250, I6I11_09975, I6I11_04980, I6I11_01745, I6I11_02720, I6I11_07475, I6I11_02100, I6I11_13000, I6I11_00560, I6I11_03370, I6I11_11875, I6I11_07025, I6I11_09600, I6I11_01855, I6I11_11855, I6I11_11860, I6I11_02305, I6I11_05815, I6I11_09300, I6I11_05130, I6I11_07370, I6I11_13050, I6I11_11395, I6I11_00785, I6I11_00830, I6I11_00910, I6I11_03790, I6I11_11400, I6I11_00415, I6I11_06315, I6I11_06310, I6I11_01165, I6I11_01980, I6I11_12355, I6I11_05355, I6I11_08370, I6I11_09110, I6I11_05910, I6I11_05920, I6I11_06395, I6I11_06390, I6I11_06380, I6I11_11380, I6I11_13495, I6I11_03940, I6I11_04145, I6I11_12255, I6I11_02065

Subsystem: Nucleotide metabolism